Organism: Vibrio vulnificus (strain YJ016)

Sub-pathway: 5-aminolevulinate from L-glutamyl-tRNA(Glu)
Step 1 of 2: Glutamyl-tRNA reductase, gene hemA (VV0930), UniProt Q7MMY7, EC 1.2.1.70
  (S)-4-amino-5-oxopentanoate + tRNA(Glu) + NADP(+) = L-glutamyl-tRNA(Glu) + NADPH + H(+) [RHEA:12344]
  Function: Catalyzes the NADPH-dependent reduction of glutamyl-tRNA(Glu) to glutamate 1-semialdehyde (GSA).
  Evidence for the pathway: by sequence model
Step 2 of 2: Glutamate-1-semialdehyde 2,1-aminomutase, gene hemL (VV2728), UniProt Q7MHY9, EC 5.4.3.8
  (S)-4-amino-5-oxopentanoate = 5-aminolevulinate [RHEA:14265]
  Cofactors: pyridoxal 5'-phosphate
  Location: Cytoplasm
  Evidence for the pathway: by sequence model

Sub-pathway: coproporphyrinogen-III from 5-aminolevulinate
Step 2 of 4: Porphobilinogen deaminase, gene hemC (VV0081), UniProt Q7MQC7, EC 2.5.1.61
  4 porphobilinogen + H2O = hydroxymethylbilane + 4 NH4(+) [RHEA:13185]
  Cofactors: dipyrromethane
  Evidence for the pathway: by sequence model
Step 4 of 4: Uroporphyrinogen decarboxylase, gene hemE (VV3150), UniProt Q7MGS7, EC 4.1.1.37
  uroporphyrinogen III + 4 H(+) = coproporphyrinogen III + 4 CO2 [RHEA:19865]
  Location: Cytoplasm
  Function: Catalyzes the decarboxylation of four acetate groups of uroporphyrinogen-III to yield coproporphyrinogen-III.
  Evidence for the pathway: by sequence model

Sub-pathway: protoporphyrinogen-IX from coproporphyrinogen-III (O2 route)
Step 1 of 1: Oxygen-dependent coproporphyrinogen-III oxidase, gene hemF (VV3216), UniProt Q7MGL4, EC 1.3.3.3
  coproporphyrinogen III + O2 + 2 H(+) = protoporphyrinogen IX + 2 CO2 + 2 H2O [RHEA:18257]
  Cofactors: a divalent metal cation
  Location: Cytoplasm
  Evidence for the pathway: by sequence model

Pathway: protoporphyrin-IX biosynthesis (porphyrin-containing compound metabolism) in Vibrio vulnificus (strain YJ016).
